SBML model, repository KevinJChen/cellcollective: T cell differentiation

Publication: PMID 16542429

Regulatory network governing the differentiation of CD4+ T cells.

Compartments: extracellular; cytosol

Species
- IFNb: symbol S_5; in extracellular; fixed
- IL12: symbol S_7; in extracellular; fixed
- TCR: symbol S_10; in extracellular; fixed
- IL18: symbol S_18; in extracellular; fixed
- IRAK: symbol S_1; in cytosol; initial 0; levels 0-1. Interleukin-1 receptor-associated kinase 1 [Homo sapiens (human)] UniProt ID: P51617 Gene Name: IRAK1 NCBI Gene ID: 3654
- NFAT: symbol S_2; in cytosol; initial 0; levels 0-1. Nuclear factor of activated T-cells, cytoplasmic 1 Uniprot ID: O95644 Gene: NFATC1
- STAT4: symbol S_3; in cytosol; initial 0; levels 0-1. Signal transducer and activator of transcription 4 [Homo sapiens(human)] UniProt ID: Q14765 Gene Name: STAT4 NCBI Gene ID: 6775
- IL10: symbol S_4; in cytosol; initial 0; levels 0-1. Interleukin 10
- IFNg: symbol S_6; in cytosol; initial 0; levels 0-1. Interferon, gamma [Homo sapiens(human)] UniProt Accession ID: P01579 Gene Name: IFNG NCBI Gene ID: 3458
- IL4: symbol S_8; in cytosol; initial 0; levels 0-1. Interleukin 4 [Homo sapiens (human)] UniProt ID: P05112 Gene Name: IL4 NCBI Gene ID: 3565
- STAT6: symbol S_9; in cytosol; initial 0; levels 0-1. Signal transducer and activator of transcription 6, interleukin-4 induced [Homo sapiens(human)] UniProt ID: P42226 Gene Name: STAT6 NCBI Gene ID: 6778
- IL12R: symbol S_11; in cytosol; initial 0; levels 0-1. Interleukin 12 receptor, beta 1 [Homo sapiens(human)] UniProt ID: P42701 Gene Name: IL12RB1 NCBI Gene ID: 3594 Interleukin 12 receptor, beta 2 [Homo sapiens(human)] UniProt ID: Q99665 Gene Name: IL12RB2 NCBi Gene ID: 3595
- IFNgR: symbol S_12; in cytosol; initial 0; levels 0-1. interferon gamma receptor 1 [Homo sapiens (human)] Uniprot ID: P15260 Gene Name: IFNGR1 NCBI Gene ID: 3459 Interferon gamma receptor2 (interferon gamma transducer 1) [Homo sapiens (human)] Uniprot ID: P38484 Gene Name: IFNGR2 NCBI Gene ID: 3460
- JAK1: symbol S_13; in cytosol; initial 0; levels 0-1
- IFNbR: symbol S_14; in cytosol; initial 0; levels 0-1. interferon beta receptor [Homo sapiens (human)]
- IL18R: symbol S_15; in cytosol; initial 0; levels 0-1. Interleukin 18receptor 1 [Homo sapiens (human)] UniProt ID: Q13478 Gene Name: IL18R1 NCBI Gene Name: 8809
- GATA3: symbol S_16; in cytosol; initial 0; levels 0-1. Gene Name: GATA3 GATA binding protein 3 [Homo sapiens(human)] NCBI Gene ID: 2625 UniProt Accession ID: P23771
- IL10R: symbol S_17; in cytosol; initial 0; levels 0-1. Interleukin 10 receptor
- Tbet: symbol S_19; in cytosol; initial 0; levels 0-1. T-box expressed in T cells T-box 21 (TBX21) UniProt Accession ID: Q9UL17 Gene Name: TBX21 NCBI Gene ID: 30009 Eomesodermin homolog (Xenopus laevis) (EOMES) UniProt Accession ID: P79944 Gene Name: tbx21 NCBI Gene ID: 495078
- IL4R: symbol S_20; in cytosol; initial 0; levels 0-1. Interleukin 4 receptor [Homo sapiens (human)] UniProt ID: P24394 Gene Name: IL4R NCBI Gene ID: 3566
- STAT3: symbol S_21; in cytosol; initial 0; levels 0-1. Signal transducer and activator of transcription 3 Uniprot ID: P40763 Gene: STAT3
- STAT1: symbol S_22; in cytosol; initial 0; levels 0-1. Signal transducer and activator of transcription 1 Uniport ID: P42224 Gene Name: STAT1 Gene ID: 6772
- SOCS1: symbol S_23; in cytosol; initial 0; levels 0-1. Suppressor of cytokine signaling 1 Uniprot ID: O15524 Gene Name: SOCS1 Gene ID: 8651

Logical rules
- IRAK: level 1 if S_15 = 1; otherwise 0
   inputs: IL18R (activates)
   IRAK is activated by IL18R
- NFAT: level 1 if S_10 = 1; otherwise 0
   inputs: TCR (activates)
   NFAT is activated by TCR
- STAT4: level 1 if S_11 = 1 and not (S_16 = 1); otherwise 0
   inputs: GATA3 (inhibits), IL12R (activates)
   IL12R activates whereas GATA3 inhibits STAT4.
- IL10: level 1 if S_16 = 1; otherwise 0
   inputs: GATA3 (activates)
   GATA3 induces IL10.
- IFNg: level 1 if S_3 = 1 and not (S_21 = 1) or S_1 = 1 and not (S_21 = 1) or S_19 = 1 and not (S_21 = 1) or S_2 = 1 and not (S_21 = 1); otherwise 0
   inputs: STAT3 (inhibits), IRAK (activates), STAT4 (activates), NFAT (activates), Tbet (activates)
   IFNg is activated by Tbet, STAT4, OR IRAK.
- IL4: level 1 if S_16 = 1 and not (S_22 = 1); otherwise 0
   inputs: STAT1 (inhibits), GATA3 (activates)
   IL4 is activated by GATA3, and inihibited by STAT1.
- STAT6: level 1 if S_20 = 1; otherwise 0
   inputs: IL4R (activates)
   IL4R is activated by STAT6
- IL12R: level 1 if S_7 = 1; otherwise 0
   inputs: IL12 (activates)
   IL12 receptor is activated by IL12.
- IFNgR: level 1 if S_6 = 1; otherwise 0
   inputs: IFNg (activates)
   IFNg receptor is activated by IFNg.
- JAK1: level 1 if S_12 = 1 and not (S_23 = 1); otherwise 0
   inputs: IFNgR (activates), SOCS1 (inhibits)
- IFNbR: level 1 if S_5 = 1; otherwise 0
   inputs: IFNb (activates)
   IFNbR is activated upon ligand binding (INFb)
- IL18R: level 1 if S_18 = 1 and not (S_9 = 1); otherwise 0
   inputs: STAT6 (inhibits), IL18 (activates)
   IL18R is activated by IL18, and inhibited by STAT6
- GATA3: level 1 if S_9 = 1 and not (S_19 = 1) or S_16 = 1 and not (S_19 = 1); otherwise 0
   inputs: GATA3 (activates), STAT6 (activates), Tbet (inhibits)
   GATA3 is activated by STAT6 or GATA3. GATA3 is inhibited by T-bet.
- IL10R: level 1 if S_4 = 1; otherwise 0
   inputs: IL10 (activates)
   IL receptor is activated by its ligand, IL10
- Tbet: level 1 if S_22 = 1 and not (S_16 = 1) or S_19 = 1 and not (S_16 = 1); otherwise 0
   inputs: STAT1 (activates), GATA3 (inhibits), Tbet (activates)
   Tbet is activated by STAT1 or Tbet. GATA3 inhibits Tbet.
- IL4R: level 1 if S_8 = 1 and not (S_23 = 1); otherwise 0
   inputs: IL4 (activates), SOCS1 (inhibits)
   IL4 receptor is activated by IL4, and inhibited by SOCS1.
- STAT3: level 1 if S_17 = 1; otherwise 0
   inputs: IL10R (activates)
   Stat3 is activated by IL10R
- STAT1: level 1 if S_13 = 1 or S_14 = 1; otherwise 0
   inputs: JAK1 (activates), IFNbR (activates)
   STAT1 is activated by IFNgR OR JAK1.
- SOCS1: level 1 if S_22 = 1 or S_19 = 1; otherwise 0
   inputs: STAT1 (activates), Tbet (activates)
   STAT1 or Tbet can activate SOCS1